MNXR175688: R202-RXN.c

Reaction: nitrite (MNXM107) + NADP(+) (MNXM5) + 1-mononitroglycerol (MNXM734197) = 1,3-dinitroglycerol (MNXM32290) + NADPH (MNXM738702)
Mass and charge balanced.
Compounds:
- nitrite (MNXM107; chebi:16301), NO2, charge -1, SMILES O=N[O-]
- NADP(+) (MNXM5; chebi:58349), C21H25N7O17P3, charge -3, SMILES NC(=O)C1=CC=C[N+]([C@@H]2O[C@H](COP(=O)([O-])OP(=O)([O-])OC[C@H]3O[C@@H](N4C=NC5=C4N=CN=C5N)[C@H](OP(=O)([O-])[O-])[C@@H]3O)[C@@H](O)[C@H]2O)=C1
- 1-mononitroglycerol (MNXM734197; metacycM:CPD-147), C3H7NO5, charge 0, SMILES O=[N+]([O-])OC[C@@H](O)CO
- 1,3-dinitroglycerol (MNXM32290; chebi:18921), C3H6N2O7, charge 0, SMILES O=[N+]([O-])OCC(O)CO[N+](=O)[O-]
- NADPH (MNXM738702; chebi:57783), C21H26N7O17P3, charge -4, SMILES NC(=O)C1=CN([C@@H]2O[C@H](COP(=O)([O-])OP(=O)([O-])OC[C@H]3O[C@@H](N4C=NC5=C4N=CN=C5N)[C@H](OP(=O)([O-])[O-])[C@@H]3O)[C@@H](O)[C@H]2O)C=CC1
EC numbers: 1.7.3.-

The same reaction in each source database:
- Rhea 80147: 1,3-dinitroglycerol + NADPH = 1-nitroglycerol + nitrite + NADP(+)
- ModelSEED rxn20679 (R202-RXN.c): NADPH + H+ + 1,2,3-propanetriol 1,3-dinitrate = NADP + Nitrite + 1-mononitroglycerin
